Ortholog: leukocyte elastase
KEGG ortholog K01327
Symbol: ELANE
EC: 3.4.21.37

## Pathways
  Phagosome (map04145)
  Neutrophil extracellular trap formation (map04613)
  Transcriptional misregulation in cancer (map05202)
  Systemic lupus erythematosus (map05322)

## Diseases
  Neutropenic disorders (H00100)

## Functional classification
  KEGG Orthology (KO) > Brite Hierarchies > Protein families: metabolism > Peptidases and inhibitors
  KEGG Orthology (KO) > Brite Hierarchies > Protein families: genetic information processing > Chaperones and folding catalysts
  KEGG Orthology (KO) > Brite Hierarchies > Protein families: signaling and cellular processes > Exosome
  KEGG Orthology (KO) > Brite Hierarchies > Protein families: signaling and cellular processes > Glycosaminoglycan binding proteins
  Enzymes > 3. Hydrolases > 3.4  Acting on peptide bonds (peptidases) > 3.4.21  Serine endopeptidases > 3.4.21.37  leukocyte elastase
  Peptidases and inhibitors > Serine peptidases > Family S1: chymotrypsin family
  Chaperones and folding catalysts > Intramolecular chaperones > Other peptidases
  Exosome > Exosomal proteins > Exosomal proteins of other body fluids (saliva and urine)
  Glycosaminoglycan binding proteins > Heparan sulfate / Heparin > Enzymes

## Genes in model organisms
  Homo sapiens (human): ELANE
  Mus musculus (house mouse): Elane
  Rattus norvegicus (rat): Elane

## References
  Korkmaz B et al. Neutrophil elastase, proteinase 3, and cathepsin G as therapeutic targets in human diseases. Pharmacol Rev 62:726-59 (2010) doi:10.1124/pr.110.002733
  Okano K et al. Functional expression of human leukocyte elastase (HLE)/medullasin in eukaryotic cells. Biochem Biophys Res Commun 167:1326-32 (1990) PMID:2322278
